HACL1, 2-hydroxyacyl-CoA lyase 1 (Homo sapiens)

Lipid-related gene in the LIPID MAPS Proteome Database (LMP002572). Gene ID 26061. UniProt Q9UJ83.

Synonyms: 2-HPCL; HPCL; HPCL2; PHYH2
Map Location: 3p25.1
EC Number: 4.1.-.-
Catalytic Activity: 2-hydroxyphytanoyl-CoA = pristanal + formyl- CoA.
Cofactor: Name=Mg(2+); Xref=ChEBI
Cofactor: Name=thiamine diphosphate; Xref=ChEBI
Function: Catalyzes a carbon-carbon cleavage reaction; cleaves a 2-hydroxy-3-methylacyl-CoA into formyl-CoA and a 2-methyl-branched fatty aldehyde.
Pathway: Lipid metabolism; fatty acid metabolism.
Similarity: Belongs to the TPP enzyme family.
Subcellular Location: Peroxisome.
Subunit: Homotetramer.
Tissue Specificity: Expressed in high levels in liver, also expressed in kidney, heart and skeletal muscle.
KEGG pathways: Peroxisome
BioCyc pathways: fatty acid alpha-oxidation II; fatty acid alpha-oxidation III
Reactome pathways: Alpha-oxidation of phytanate
GO function: carbon-carbon lyase activity (IDA); cofactor binding (IDA); identical protein binding (IPI); magnesium ion binding (IEA); receptor binding (IPI); thiamine pyrophosphate binding (IDA)
GO process: cellular lipid metabolic process (TAS); fatty acid alpha-oxidation (IDA); protein oligomerization (IDA); small molecule metabolic process (TAS)
GO component: peroxisomal matrix (TAS); peroxisome (IDA)
Domains: DHS-like NAD/FAD-binding domain; Thiamin diphosphate-binding fold; Thiamine pyrophosphate enzyme, C-terminal TPP-binding; Thiamine pyrophosphate enzyme, N-terminal TPP-binding domain; Thiamine pyrophosphate enzyme, central domain